TUBGCP2 (tubulin, gamma complex associated protein 2)
Signalling relations curated in SPIKE. Organism: Homo sapiens.

Member of: Tubulin gamma (family)
Interacts with: PRIM1 [PMID 14743216]; NFKB2 (Y2H) [PMID 14743216, 17145710]